# MC4R
Organism: Homo sapiens
Protein name: Melanocortin receptor 4

Ligands in cell-cell communication lists:
POMC (Pro-opiomelanocortin): listed by Baccin 2019 (via LIANA), CellChatDB (via LIANA), CellChatDB v2, CellPhoneDB (via LIANA), CellPhoneDB v5, CellTalkDB, Cellinker (via LIANA), ConnectomeDB2025, EMBRACE (via LIANA), Guide to Pharmacology (via LIANA), LIANA consensus, LRdb, NicheNet v1, NicheNet v2, OmniPath ligrecextra, Pavlicev 2017, Qiao 2014, Ramilowski 2015, connectomeDB2020, iTALK; MELANOCORTIN signalling; secreted signaling; KEGG: hsa04080; Signaling by Proopiomelanocortin; ligand-receptor; secreted ligand; literature supported; stimulation; PMID 11024027, 26198319, 32196115, 32103204, 8884876, 10493100, 11101306, 12165561, 9058374, 20371771, 20694162
AGRP (Agouti-related protein): listed by Baccin 2019 (via LIANA), CellPhoneDB (via LIANA), CellPhoneDB v5, CellTalkDB, Cellinker (via LIANA), ConnectomeDB2025, EMBRACE (via LIANA), Guide to Pharmacology (via LIANA), HPMR (via LIANA), LIANA consensus, LRdb, NicheNet v1, NicheNet v2, OmniPath ligrecextra, Pavlicev 2017, Qiao 2014, Ramilowski 2015, connectomeDB2020, iTALK; Signaling by Agouti-related protein; ligand-receptor; inhibitory; secreted ligand; literature supported; inhibition; PMID 9311920, 9299416, 10318826, 11747427, 12815165, 9893984, 20371771
ASIP (Agouti-signaling protein): listed by Baccin 2019 (via LIANA), CellTalkDB, Cellinker (via LIANA), ConnectomeDB2025, EMBRACE (via LIANA), LIANA consensus, LRdb, NicheNet v1, NicheNet v2, OmniPath ligrecextra, Pavlicev 2017, Ramilowski 2015, connectomeDB2020, iTALK; secreted ligand; literature supported; inhibition; PMID 9058374, 20371771
NPY (Pro-neuropeptide Y): listed by Baccin 2019 (via LIANA), CellTalkDB, Cellinker (via LIANA), EMBRACE (via LIANA), LIANA consensus, LRdb, NicheNet v1, NicheNet v2, OmniPath ligrecextra, Ramilowski 2015, iTALK; literature supported; predicted; PMID 26198319, 32196115, 12015205
(-)-Morphine: listed by MetaLinksDB; metabolite binding; score 535
2-Arachidonyl Glycerol ether: listed by MetaLinksDB; metabolite binding; score 205
ADCYAP1 (Pituitary adenylate cyclase-activating polypeptide): listed by NicheNet v1; predicted
ADM (Pro-adrenomedullin): listed by NicheNet v1; predicted
ADM2 (Protein ADM2): listed by NicheNet v1; predicted
AVP (Vasopressin-neurophysin 2-copeptin): listed by NicheNet v1; predicted
Acetaldehyde: listed by MetaLinksDB; metabolite binding; score 322
Adenosine: listed by MetaLinksDB; metabolite binding; score 928
Alfentanil: listed by MetaLinksDB; metabolite binding; score 273
Amitriptyline: listed by MetaLinksDB; metabolite binding; score 286
Amoxapine: listed by MetaLinksDB; metabolite binding; score 214
Amphetamine: listed by MetaLinksDB; metabolite binding; score 422
Anandamide: listed by MetaLinksDB; metabolite binding; score 273
CALCA (Calcitonin gene-related peptide 1): listed by NicheNet v1; predicted
CALCB (Calcitonin gene-related peptide 2): listed by NicheNet v1; predicted
CGA (Glycoprotein hormones alpha chain): listed by NicheNet v1; predicted
CRH (Corticotropin-releasing hormone): listed by NicheNet v1; predicted
Carvedilol: listed by MetaLinksDB; metabolite binding; score 274
Chlorpromazine: listed by MetaLinksDB; metabolite binding; score 317
Ciprofloxacin: listed by MetaLinksDB; metabolite binding; score 282
Clenbuterol: listed by MetaLinksDB; metabolite binding; score 276
Cyclohexylamine: listed by MetaLinksDB; metabolite binding; score 400
D-Mannose: listed by MetaLinksDB; metabolite binding; score 322
Desipramine: listed by MetaLinksDB; metabolite binding; score 280
Dopamine: listed by MetaLinksDB; metabolite binding; score 945
FSHB (Follitropin subunit beta): listed by NicheNet v1; predicted
GCG (Pro-glucagon): listed by NicheNet v1; predicted
GHRH (Somatoliberin): listed by NicheNet v1; predicted
GIP (Gastric inhibitory polypeptide): listed by NicheNet v1; predicted
Glycine: listed by MetaLinksDB; metabolite binding; score 283
Histamine: listed by MetaLinksDB; metabolite binding; score 935; metabolite activation
IAPP (Islet amyloid polypeptide): listed by NicheNet v1; predicted
INSL3 (Insulin-like 3): listed by NicheNet v1; predicted
LCN2 (Neutrophil gelatinase-associated lipocalin): listed by ConnectomeDB2025; PMID 28273060
LHB (Lutropin subunit beta): listed by NicheNet v1; predicted
NPS (Neuropeptide S): listed by NicheNet v1; predicted
Norepinephrine: listed by MetaLinksDB; metabolite binding; score 940
Nortriptyline: listed by MetaLinksDB; metabolite binding; score 286
Oxymetazoline: listed by MetaLinksDB; metabolite binding; score 270
PA(16:0/16:0): listed by MetaLinksDB; metabolite binding; score 322
PE(16:0/16:0): listed by MetaLinksDB; metabolite binding; score 322
PTH (Parathyroid hormone): listed by NicheNet v1; predicted
PTH2 (Tuberoinfundibular peptide of 39 residues): listed by NicheNet v1; predicted
PTHLH (Parathyroid hormone-related protein): listed by NicheNet v1; predicted
Palmitic acid: listed by MetaLinksDB; metabolite binding; score 467; metabolite activation
Polyoxyethylene 40 monostearate: listed by MetaLinksDB; metabolite binding; score 287
Prazosin: listed by MetaLinksDB; metabolite binding; score 366
Prostaglandin E1: listed by MetaLinksDB; metabolite binding; score 271
Prostaglandin E2: listed by MetaLinksDB; metabolite binding; score 928
RLN1 (Prorelaxin H1): listed by NicheNet v1; predicted
RLN2 (Prorelaxin H2): listed by NicheNet v1; predicted
RLN3 (Relaxin-3): listed by NicheNet v1; predicted
Retinal: listed by MetaLinksDB; metabolite binding; score 322
SCT (Secretin): listed by NicheNet v1; predicted
Serotonin: listed by MetaLinksDB; metabolite binding; score 928
Sodium: listed by MetaLinksDB; metabolite activation; score 842
TSHB (Thyrotropin subunit beta): listed by NicheNet v1; predicted
Tamsulosin: listed by MetaLinksDB; metabolite binding; score 325
Thioproperazine: listed by MetaLinksDB; metabolite binding; score 275
Thymidine: listed by MetaLinksDB; metabolite binding; score 205
Trazodone: listed by MetaLinksDB; metabolite binding; score 209
Trehalose: listed by MetaLinksDB; metabolite binding; score 322
VIP (VIP peptides): listed by NicheNet v1; predicted
Valsartan: listed by MetaLinksDB; metabolite binding; score 417; metabolite activation
beta-Ionone: listed by MetaLinksDB; metabolite binding; score 322